# Igdcc4
Organism: Mus musculus
Protein name: Immunoglobulin superfamily DCC subclass member 4

Ligands in cell-cell communication lists:
- Wfikkn2 (WAP, Kazal, immunoglobulin, Kunitz and NTR domain-containing protein 2): listed by ConnectomeDB2025, LIANA mouse consensus; PMID 32822567, 37398498
- Hapln1 (Hyaluronan and proteoglycan link protein 1): listed by LIANA mouse consensus
- Ltf (Lactotransferrin): listed by LIANA mouse consensus